Kynurenine pathway (KP) and metabolites
Neurological and Inflammatory Manifestations in Sjögren’s Syndrome: The Role of the Kynurenine Metabolic Pathway. Fabíola Reis de Oliveira, et al. Int J Mol Sci. 2018 Dec;19(12):3953. PMC6321004, F3

Kynurenine pathway (KP) and metabolites. Several of the metabolites have neuromodulatory effects [,,,]. The fine gray arrows indicate chemotactic and enzymatic effects, the thick gray arrows indicate the subsequent metabolite in the cascade, whereas the two-way gray arrows indicate the potential conversion of one molecule in the other, depending o demand and the subtract availability. IL-1β is Interleukin -1beta and TNF-α is Tumor Necrosis Factor-alpha.

Text mining of the figure suggests these Homo sapiens genes: IL1B, TNF, IL1A
